capn3b (ZFIN:ZDB-GENE-041001-149)
Organism: Danio rerio
Type: Gene Ontology causal activity model

Annotated activities:
- capn3b acts causally upstream of or within protein catabolic process [PMID 23357851]